A compound

## Properties
  Formula: C8H12N5O5P
  Exact mass: 289.0576
  Mol weight: 289.1851

The compound described above: PMEG
KEGG compound C11184
Also called: 9-((2-Phosphonylmethoxy)ethyl)guanine

## Cross-references
  CAS: 114088-58-3
  PubChem: 13365
  ChEBI: 7880
  NIKKAJI: J291.906K
